Organism: Arabidopsis thaliana
EC: 2.7.9.1

Function:
Formation of phosphoenolpyruvate. May be involved in regulating the flux of carbon into starch and fatty acids of seeds and in the remobilization of nitrogen reserves in senescing leaves.

Reactions catalysed:
Pyruvic acid + Adenosine triphosphate + Phosphate => Pyrophosphate + Adenosine monophosphate + Hydrogen Ion + Phosphoenolpyruvic acid
pyruvate + Adenosine triphosphate + Phosphate => Phosphoenolpyruvate + Adenosine monophosphate + Pyrophosphate

Enzyme or complex: Pyruvate, phosphate dikinase 1, chloroplastic (PPDK, UniProt O23404)